Organism: Encephalitozoon cuniculi (strain GB-M1) (Microsporidian parasite)

Sub-pathway: L-seryl-tRNA(Sec) from L-serine and tRNA(Sec)
Step 1 of 1: Serine--tRNA ligase, gene ECU04_0750, UniProt Q8SS48, EC 6.1.1.11
  tRNA(Ser) + L-serine + ATP = L-seryl-tRNA(Ser) + AMP + diphosphate + H(+) [RHEA:12292]
  tRNA(Sec) + L-serine + ATP = L-seryl-tRNA(Sec) + AMP + diphosphate + H(+) [RHEA:42580]

Pathway: selenocysteinyl-tRNA(Sec) biosynthesis (aminoacyl-trna biosynthesis) in Encephalitozoon cuniculi (strain GB-M1) (Microsporidian parasite).
